Pathway figure: Model of the fMAPK pathway with inputs from bud-site–selection proteins
Paper: Spatial landmarks regulate a Cdc42-dependent MAPK pathway to control differentiation and the response to positional compromise. Sukanya Basu, et al. Proc Natl Acad Sci U S A. 2016 Apr 5;113(14):E2019-E2028. PMC4833239, F7
Possible Homo sapiens genes, matched automatically to the figure's text: STK24, CDC42, PBRM1

Caption: Model of the fMAPK pathway with inputs from bud-site–selection proteins. In glucose-rich conditions, axial cues (Bud3p, Bud4p, Axl1p, and Axl2p; Axl2p is shown) regulate Cdc24p in the filamentous growth pathway through Rsr1p. Msb2p, Sho1p, Opy2p, and Bem4p also regulate the fMAPK pathway through Cdc42p. In glucose-limiting conditions, Bud8p regulates Rsr1p-dependent activation of the filamentous growth pathway. Glucose limitation also induces processing of Msb2p by Yps1p, which leads to Cdc24p activation through Sho1p and Bem4p. Msb2p, Bud8p, and Axl2p are glycosylated proteins; CA, cadherin-like repeats; MR, mucin repeats; UPR, unfolded protein response.
